Organism: Staphylococcus aureus (strain Mu3 / ATCC 700698)

Sub-pathway: (S)-tetrahydrodipicolinate from L-aspartate
Step 3 of 4: 4-hydroxy-tetrahydrodipicolinate synthase, gene dapA (SAHV_1383), UniProt A7X271, EC 4.3.3.7
  L-aspartate 4-semialdehyde + pyruvate = (2S,4S)-4-hydroxy-2,3,4,5-tetrahydrodipicolinate + H2O + H(+) [RHEA:34171]
  Location: Cytoplasm
  Function: Catalyzes the condensation of (S)-aspartate-beta-semialdehyde [(S)-ASA] and pyruvate to 4-hydroxy-tetrahydrodipicolinate (HTPA).
  Evidence for the pathway: by sequence model
Step 4 of 4: 4-hydroxy-tetrahydrodipicolinate reductase, gene dapB (SAHV_1384), UniProt A7X273, EC 1.17.1.8
  (S)-2,3,4,5-tetrahydrodipicolinate + NAD(+) + H2O = (2S,4S)-4-hydroxy-2,3,4,5-tetrahydrodipicolinate + NADH + H(+) [RHEA:35323]
  (S)-2,3,4,5-tetrahydrodipicolinate + NADP(+) + H2O = (2S,4S)-4-hydroxy-2,3,4,5-tetrahydrodipicolinate + NADPH + H(+) [RHEA:35331]
  Location: Cytoplasm
  Evidence for the pathway: by sequence model

Sub-pathway: LL-2,6-diaminopimelate from (S)-tetrahydrodipicolinate (acetylase route)
Step 1 of 3: 2,3,4,5-tetrahydropyridine-2,6-dicarboxylate N-acetyltransferase, gene dapH (SAHV_1385), UniProt A7X274, EC 2.3.1.89
  (S)-2,3,4,5-tetrahydrodipicolinate + acetyl-CoA + H2O = L-2-acetamido-6-oxoheptanedioate + CoA [RHEA:13085]
  Evidence for the pathway: by sequence model

Pathway: L-lysine biosynthesis via DAP pathway (amino-acid biosynthesis) in Staphylococcus aureus (strain Mu3 / ATCC 700698).
